Regulator: MMP17
Type: protein
Organism: Homo sapiens
Identifier: Q9ULZ9
Protein name: Matrix metalloproteinase-17

Targets:
- MMP17 up-regulates ECM_disassembly (phenotype) (indirect). PMID 17318226
- MMP17 down-regulates ECM (stimulus) (indirect). PMID 17318226